Neuraminidase (gene NA, UniProt Q2RCH3, HMDBP14368)

Organism: Influenza A virus (A/Memphis/4/1980(H3N2))
EC: 3.2.1.18
Specific function: Catalyzes the removal of terminal sialic acid residues from viral and cellular glycoconjugates. Cleaves off the terminal sialic acids on the glycosylated HA during virus budding to facilitate virus release. Additionally helps virus spread through the circulation by further removing sialic acids from the cell surface. These cleavages prevent self-aggregation and ensure the efficient spread of the progeny virus from cell to cell. Otherwise, infection would be limited to one round of replication. Described as a receptor-destroying enzyme because it cleaves a terminal sialic acid from the cellular receptors. May facilitate viral invasion of the upper airways by cleaving the sialic acid moieties on the mucin of the airway epithelial cells. Likely to plays a role in the budding process through its association with lipid rafts during intracellular transport. May additionally display a raft-association independent effect on budding. Plays a role in the determination of host range restriction on replication and virulence. Sialidase activity in late endosome/lysosome traffic seems to enhance virus replication.
Domains: Neur (PF00064)

Gene Ontology
Biological process: carbohydrate metabolic process; viral budding from plasma membrane
Cellular component: virion membrane; host cell plasma membrane; integral to membrane
Molecular function: metal ion binding; exo-alpha-(2->3)-sialidase activity; exo-alpha-(2->6)-sialidase activity; exo-alpha-(2->8)-sialidase activity

References
PMID 16192481, PMID 15567494, PMID 15744059